MNXR122734: reaction in the MetaNetX namespace

Reaction: H(+) (MNXM1) + O2 (MNXM735438) + NADPH (MNXM738702) + 2-methoxy-6-(all-trans-nonaprenyl)phenol (MNXM8068) = NADP(+) (MNXM5) + 2-methoxy-6-(all-trans-nonaprenyl)benzene-1,4-diol (MNXM9853) + H2O (WATER)
Mass and charge balanced.
EC numbers: 1.14.13.M56

The same reaction in each source database:
- MetaCyc RXN-9241: 2-methoxy-6-(all-trans-nonaprenyl)phenol + dioxygen + NADPH + H+ => 2-methoxy-6-all trans-nonaprenyl-1,4-benzoquinol + H2O + NADP+
- ModelSEED rxn41388: NADPH + O2 + H+ + 2-methoxy-6-(all-trans-nonaprenyl)phenol = H2O + NADP + 2-methoxy-6-all trans-nonaprenyl-2-methoxy-1,4-benzoquinol
